BHLHE40 (basic helix-loop-helix family member e40)
Homo sapiens, CollecTRI

Content: signed transcription factor to target gene interactions collected from curated and text-mined resources

Activated targets (8):
- COL10A1 (collagen type X alpha 1 chain): GEREDB; PMID 12384505
- PER1 (period circadian regulator 1): ExTRI, GEREDB; PMID 12397359, 15147242, 15193144, 17327493
- COL2A1 (collagen type II alpha 1 chain): GEREDB; PMID 12384505
- RUNX2 (RUNX family transcription factor 2): GEREDB; PMID 12384505
- BIRC5 (baculoviral IAP repeat containing 5): ExTRI, GEREDB; PMID 16462771
- IFNG (interferon gamma): CytReg, GEREDB; PMID 19589260, 27226296
- IHH (Indian hedgehog signaling molecule): GEREDB; PMID 12384505
- IL2RA (interleukin 2 receptor subunit alpha): GEREDB; PMID 21057086

Repressed targets (12):
- ID1 (inhibitor of DNA binding 1): ExTRI, NTNU curated; PMID 18556654
- BHLHE40 (basic helix-loop-helix family member e40): ExTRI, SIGNOR; PMID 12954728, 14672706
- CCND1 (cyclin D1): ExTRI, NTNU curated; PMID 21506129, 22905217, 23423709
- PPARGC1A (PPARG coactivator 1 alpha): ExTRI, NTNU curated; PMID 19522704
- PER2 (period circadian regulator 2): ExTRI, SIGNOR; PMID 14672706
- BHLHE41 (basic helix-loop-helix family member e41): ExTRI, GEREDB, SIGNOR; PMID 12624110, 14672706, 15147242, 16267380, 16462771
- PCK2 (phosphoenolpyruvate carboxykinase 2, mitochondrial): GEREDB; PMID 15733865
- VDR (vitamin D receptor): GEREDB; PMID 19786558
- VEGFA (vascular endothelial growth factor A): ExTRI, NTNU curated; PMID 18233956
- STAT1 (signal transducer and activator of transcription 1): ExTRI, NTNU curated; PMID 16878149
- NR1H4 (nuclear receptor subfamily 1 group H member 4): GEREDB; PMID 19786558
- PPARG (peroxisome proliferator activated receptor gamma): ExTRI, NTNU curated; PMID 11879638, 15975549, 22610404

Targets with no sign in the literature, counted as activated by default (24):
- CYP7A1 (cytochrome P450 family 7 subfamily A member 1): ExTRI; PMID 15066123
- IL2 (interleukin 2): GEREDB; PMID 19589260
- PRKAG3 (protein kinase AMP-activated non-catalytic subunit gamma 3): ExTRI; PMID 18728219
- CENPX (centromere protein X): ExTRI; PMID 10737769
- TP73 (tumor protein p73): ExTRI; PMID 24404147
- TP53 (tumor protein p53): ExTRI; PMID 18556654
- TP63 (tumor protein p63): ExTRI; PMID 21317427
- BMAL1 (basic helix-loop-helix ARNT like 1): ExTRI; PMID 12397359, 14581485
- PRKCE (protein kinase C epsilon): ExTRI; PMID 18945988
- CRY1 (cryptochrome circadian regulator 1): ExTRI; PMID 14581485
- DELEC1 (deleted in esophageal cancer 1): ExTRI; PMID 19624270, 23426649
- MYOD1 (myogenic differentiation 1): ExTRI; PMID 19522704
- CDH15 (cadherin 15): ExTRI, GEREDB; PMID 20334626
- IL10 (interleukin 10): ExTRI; PMID 24699451
- CXCL8 (C-X-C motif chemokine ligand 8): ExTRI; PMID 23144021
- RBMS1 (RNA binding motif single stranded interacting protein 1): ExTRI; PMID 24100543
- CYP51A1 (cytochrome P450 family 51 subfamily A member 1): ExTRI; PMID 15066123
- PIK3R1 (phosphoinositide-3-kinase regulatory subunit 1): ExTRI; PMID 22967044
- BDNF (brain derived neurotrophic factor): ExTRI; PMID 18234890
- SREBF1 (sterol regulatory element binding transcription factor 1): NTNU curated; PMID 18838394
- MLH1 (mutL homolog 1): ExTRI; PMID 18345027
- CYP3A4 (cytochrome P450 family 3 subfamily A member 4): ExTRI; PMID 22728071
- FAS (Fas cell surface death receptor): ExTRI, NTNU curated; PMID 15223310
- CLOCK (clock circadian regulator): ExTRI; PMID 12397359, 14581485, 14672706
